# Hexaprenyldihydroxybenzoate methyltransferase, mitochondrial (COQ3, YOL096C, UniProt P27680); also called 3,4-dihydroxy-5-hexaprenylbenzoate methyltransferase, DHHB methyltransferase, DHHB-MT, DHHB-MTase, Dihydroxyhexaprenylbenzoate methyltransferase

Organism: Saccharomyces cerevisiae S288C
EC: 2.1.1.64, 2.1.1.-, 2.1.1.114
Location: Mitochondrion inner membrane; Peripheral membrane protein; Matrix side
General function: Involved in methyltransferase activity
Specific function: Non-specific O-methyltransferase that catalyzes the 2 O- methylation steps in the ubiquinone biosynthetic pathway

## Pathways
Ubiquinone and other terpenoid-quinone biosynthesis (ec00130)

## Metabolites
S-Adenosylhomocysteine; S-Adenosylmethionine; S-Adenosyl-L-methionine; 3-Hexaprenyl-4,5-dihydroxybenzoic acid; 3-Hexaprenyl-4-hydroxy-5-methoxybenzoic acid; 2-Hexaprenyl-3-methyl-5-hydroxy-6-methoxy-1,4-benzoquinol

## Gene Ontology
Function: catalytic activity; transferase activity; transferase activity, transferring one-carbon groups; methyltransferase activity; C-methyltransferase activity; quinone cofactor methyltransferase activity; 2-polyprenyl-6-methoxy-1,4-benzoquinone methyltransferase activity
Process: ubiquinone metabolic process; ubiquinone biosynthetic process; metabolic process; cellular metabolic process; cofactor metabolic process; coenzyme metabolic process; oxidoreduction coenzyme metabolic process

## References
PMID 1885593, PMID 7502582, PMID 9169874, PMID 10419476, PMID 12748633, PMID 14562095, PMID 14562106, PMID 14576278, PMID 15792955